Regulation of response to oxidative stress enabled by cygb1 Drer
GO-CAM causal activity model. Organism: Danio rerio.
Gene products: cygb1

Activities:
1. activity of cygb1 [mutant phenotype: PMID 37549740]
   is causally upstream of or within regulation of response to oxidative stress [mutant phenotype: PMID 37549740]